ModelSEED biochemistry: compounds

o-Toluidine (cpd10102): formula C7H9N, charge 0, mass 107.0; SMILES Cc1ccccc1N; InChIKey RNVCVTLRINQCPJ-UHFFFAOYSA-N; synonyms 2-Aminotoluene; 2-methylaniline; ortho-Toluidine; KEGG C14403; MetaCyc CPD-18953
2,4-DB (cpd10103): formula C10H9Cl2O3, charge -1, mass 247.0; SMILES O=C([O-])CCCOc1ccc(Cl)cc1Cl; InChIKey YIVXMZJTEQBPQO-UHFFFAOYSA-M; synonyms 2,4-DB(1-); 4-(2,4-Dichlorophenoxy)butyric acid; 4-(2,4-dichlorophenoxy)butanoate; 4-(2,4-dichlorophenoxy)butyrate; KEGG C14404; ChEBI 143277; reaction: ATP + L-Glutamine + 2,4-DB <=> PPi + AMP + H+ + 4-(2,4-dichlorophenoxy)butanoyl-L-glutamine (rxn54748)
N-Phenyl-1-naphthylamine (cpd10104): formula C16H13N, charge 0, mass 219.0; SMILES c1ccc(Nc2cccc3ccccc23)cc1; InChIKey XQVWYOYUZDUNRW-UHFFFAOYSA-N; KEGG C14405
3-Nitrofluoranthene (cpd10105): formula C16H9NO2, charge 0, mass 247.0; SMILES O=[N+]([O-])c1ccc2c3c(cccc13)-c1ccccc1-2; InChIKey PIHGQKMEAMSUNA-UHFFFAOYSA-N; KEGG C14406
2-Chloronitrobenzene (cpd10106): formula C6H4ClNO2, charge 0, mass 157.0; SMILES O=[N+]([O-])c1ccccc1Cl; InChIKey BFCFYVKQTRLZHA-UHFFFAOYSA-N; synonyms 1-Chloro-2-nitrobenzene; 1-chloro-2-nitrobenzene; 1-nitro-2-chlorobenzene; 2-chloro-1-nitrobenzene; 2-nitrochlorobenzene; ONCB; o-chloronitrobenzene; o-nitrochlorobenzene; KEGG C14407; MetaCyc CPD-18106; ChEBI 34270; reaction: NADH + O2 + H+ + 2-Chloronitrobenzene => NAD + Nitrite + 3-Chlorocatechol (rxn42218)
1,2,3-Trichlorobenzene (cpd10107): formula C6H3Cl3, charge 0, mass 180.0; SMILES Clc1cccc(Cl)c1Cl; InChIKey RELMFMZEBKVZJC-UHFFFAOYSA-N; synonyms 1,2,3-TCB; KEGG C14408; MetaCyc CPD-10627; reaction: NADH + O2 + H+ + 1,2,3-Trichlorobenzene => NAD + 1,2,3-trichlorobenzene dihydrodiol (rxn25908)
Dibenzofuran-2-ol (cpd10108): formula C12H8O2, charge 0, mass 184.0; SMILES Oc1ccc2oc3ccccc3c2c1; InChIKey HGIDRHWWNZRUEP-UHFFFAOYSA-N; synonyms 2-Hydroxydibenzofuran; KEGG C14409
Phenbenzamine hydrochloride (cpd10109): formula C17H23ClN2, charge 0, mass 35.0; SMILES C[NH+](C)CCN(Cc1ccccc1)c1ccccc1.[Cl-]; InChIKey AJCNOWKYMZKMFV-UHFFFAOYSA-N; KEGG C14410
Dicyclopentadiene (cpd10110): formula C10H12, charge 0, mass 132.0; SMILES C1=CC2C3C=CC(C3)C2C1; InChIKey HECLRDQVFMWTQS-UHFFFAOYSA-N; KEGG C14411
4-Toluenesulfonamide (cpd10111): formula C7H9NO2S, charge 0, mass 171.0; SMILES Cc1ccc(S(N)(=O)=O)cc1; InChIKey LMYRWZFENFIFIT-UHFFFAOYSA-N; KEGG C14412
Triphenyltin chloride (cpd10112): formula C18H15ClSn, charge 0, mass 385.0; SMILES [Cl][Sn]([c]1ccccc1)([c]1ccccc1)[c]1ccccc1; InChIKey NJVOZLGKTAPUTQ-UHFFFAOYSA-M; KEGG C14413
AI3-23606 (cpd10113): formula C4H3NO3, charge 0, mass 113.0; SMILES O=[N+]([O-])c1ccco1; InChIKey FUBFWTUFPGFHOJ-UHFFFAOYSA-N; synonyms 2-Nitrofuran; 2-nitrofuran; Nitrofuran; KEGG C14414; MetaCyc CPD0-2695
Trp-P-2 (cpd10115): formula C12H12N3, charge 1, mass 198.0; SMILES Cc1[nH+]c(N)cc2[nH]c3ccccc3c12; InChIKey LKKMLIBUAXYLOY-UHFFFAOYSA-O; synonyms 3-Amino-1-methyl-5H-pyrido[4,3-b]indole; KEGG C14416
2-Anthramine (cpd10116): formula C14H11N, charge 0, mass 193.0; SMILES Nc1ccc2cc3ccccc3cc2c1; InChIKey YCSBALJAGZKWFF-UHFFFAOYSA-N; synonyms 2-Aminoanthracene; KEGG C14417
3-Nitrophenol (cpd10117): formula C6H5NO3, charge 0, mass 139.0; SMILES O=[N+]([O-])c1cccc(O)c1; InChIKey RTZZCYNQPHTPPL-UHFFFAOYSA-N; synonyms m-nitrophenol; m-Hydroxynitrobenzene; KEGG C14418; MetaCyc CPD-9127; reaction: 2 NADH + 2 H+ + 3-Nitrophenol => H2O + 2 NAD + 3-Hydroxyaminophenol (rxn16148)
2,4-DCA (cpd10118): formula C6H5Cl2N, charge 0, mass 161.0; SMILES Nc1ccc(Cl)cc1Cl; InChIKey KQCMTOWTPBNWDB-UHFFFAOYSA-N; synonyms 2,4-Dichloroaniline; KEGG C14419; reaction: H+ + 2,4-DCA <=> Cl- + 4-Chloroaniline (rxn07601)
MPP (cpd10119): formula C10H15O3PS2, charge 0, mass 278.0; SMILES COP(=S)(OC)Oc1ccc(SC)c(C)c1; InChIKey PNVJTZOFSHSLTO-UHFFFAOYSA-N; synonyms 4-Methylmercapto-3-methylphenyl dimethyl thiophosphate; Fenthion; KEGG C14420
1-Nitropyrene (cpd10120): formula C16H9NO2, charge 0, mass 247.0; SMILES O=[N+]([O-])c1ccc2ccc3cccc4ccc1c2c34; InChIKey ALRLPDGCPYIVHP-UHFFFAOYSA-N; KEGG C14421
NDEA (cpd10121): formula C4H10N2O, charge 0, mass 102.0; SMILES CCN(CC)N=O; InChIKey WBNQDOYYEUMPFS-UHFFFAOYSA-N; synonyms Diethylnitrosamine; N-Nitrosodiethylamine; KEGG C14422
1,8-Dinitropyrene (cpd10122): formula C16H8N2O4, charge 0, mass 292.0; SMILES O=[N+]([O-])c1ccc2ccc3ccc([N+](=O)[O-])c4ccc1c2c34; InChIKey BLYXNIHKOMELAP-UHFFFAOYSA-N; KEGG C14423
1,6-Dinitropyrene (cpd10123): formula C16H8N2O4, charge 0, mass 292.0; SMILES O=[N+]([O-])c1ccc2ccc3c([N+](=O)[O-])ccc4ccc1c2c43; InChIKey GUXACCKTQWVTLG-UHFFFAOYSA-N; KEGG C14424
BPMC (cpd10124): formula C12H17NO2, charge 0, mass 207.0; SMILES CCC(C)c1ccccc1OC(=O)NC; InChIKey DIRFUJHNVNOBMY-UHFFFAOYSA-N; synonyms 2-sec-Butylphenyl N-methylcarbamate; Fenobucarb; KEGG C14425
Acephate (cpd10125): formula C4H10NO3PS, charge 0, mass 183.0; SMILES COP(=O)(NC(C)=O)SC; InChIKey YASYVMFAVPKPKE-UHFFFAOYSA-N; synonyms O,S-Dimethylacetylphosphoroamidothioate; KEGG C14426
Diflubenzuron (cpd10126): formula C14H9ClF2N2O2, charge 0, mass 309.0; SMILES O=C(NC(=O)c1c(F)cccc1F)Nc1ccc(Cl)cc1; InChIKey QQQYTWIFVNKMRW-UHFFFAOYSA-N; synonyms N-(4-Chlorophenylcarbamoyl)-2,6-difluorobenzamide; KEGG C14427
Thiobencarb (cpd10127): formula C12H16ClNOS, charge 0, mass 257.0; SMILES CCN(CC)C(=O)SCc1ccc(Cl)cc1; InChIKey QHTQREMOGMZHJV-UHFFFAOYSA-N; synonyms Benthiocarb; S-4-Chlorobenzyl diethylthiocarbamate; KEGG C14428
Fenthoate (cpd10128): formula C12H17O4PS2, charge 0, mass 320.0; SMILES CCOC(=O)C(SP(=S)(OC)OC)c1ccccc1; InChIKey XAMUDJHXFNRLCY-UHFFFAOYSA-N; synonyms Phenthoate; KEGG C14429
Dichlorvos (cpd10129): formula C4H7Cl2O4P, charge 0, mass 220.0; SMILES COP(=O)(OC)OC=C(Cl)Cl; InChIKey OEBRKCOSUFCWJD-UHFFFAOYSA-N; synonyms 2,2-Dichloroethenyl dimethyl phosphate; DDVP; dimethyl 2,2-dichlorovinylphosphate; KEGG C14430; MetaCyc CPD-10185
Methidathion (cpd10130): formula C6H11N2O4PS3, charge 0, mass 302.0; SMILES COc1nn(CSP(=S)(OC)OC)c(=O)s1; InChIKey MEBQXILRKZHVCX-UHFFFAOYSA-N; KEGG C14431
Thiophanate-methyl (cpd10131): formula C12H14N4O4S2, charge 0, mass 342.0; SMILES COC(=O)NC(=S)Nc1ccccc1NC(=S)NC(=O)OC; InChIKey QGHREAKMXXNCOA-UHFFFAOYSA-N; synonyms 1,2-Di-(3-methoxycarbonyl-2-thioureido)benzene; KEGG C14432
Bendiocarb (cpd10132): formula C11H13NO4, charge 0, mass 223.0; SMILES CNC(=O)Oc1cccc2c1OC(C)(C)O2; InChIKey XEGGRYVFLWGFHI-UHFFFAOYSA-N; synonyms 2,2-Dimethyl-1,3-benzodioxol-4-ol methylcarbamate; KEGG C14433
EPN (cpd10133): formula C14H14NO4PS, charge 0, mass 323.0; SMILES CCOP(=S)(Oc1ccc([N+](=O)[O-])cc1)c1ccccc1; InChIKey AIGRXSNSLVJMEA-UHFFFAOYSA-N; synonyms O-Ethyl O-p-nitrophenyl phenylphosphonothioate; KEGG C14434
1,2-Benzpyrene (cpd10134): formula C20H12, charge 0, mass 252.0; SMILES c1ccc2c(c1)c1cccc3ccc4cccc2c4c31; InChIKey TXVHTIQJNYSSKO-UHFFFAOYSA-N; synonyms Benzo[e]pyrene; KEGG C14435
Captax (cpd10136): formula C7H4NS2, charge -1, mass 167.0; SMILES S=c1[n-]c2ccccc2s1; InChIKey YXIWHUQXZSMYRE-UHFFFAOYSA-M; synonyms 2-MBT; 2-Mercaptobenzothiazole; 2-mercaptobenzothiazole; KEGG C14437; MetaCyc CPD-8766
Captan (cpd10137): formula C9H8Cl3NO2S, charge 0, mass 299.0; SMILES Oc1c2c(c(O)n1SC(Cl)(Cl)Cl)CC=CC2; InChIKey YHILKALTPHRGSY-UHFFFAOYSA-N; KEGG C14438
TBP (cpd10138): formula C12H27O4P, charge 0, mass 266.0; SMILES CCCCOP(=O)(OCCCC)OCCCC; InChIKey STCOOQWBFONSKY-UHFFFAOYSA-N; synonyms Tributyl phosphate; KEGG C14439
p-Dioxane (cpd10139): formula C4H8O2, charge 0, mass 88.0; SMILES C1COCCO1; InChIKey RYHBNJHYFVUHQT-UHFFFAOYSA-N; synonyms 1,4-Dioxane; dioxane; KEGG C14440; MetaCyc CPD0-1682
16-Ketoestrone (cpd10140): formula C18H20O3, charge 0, mass 284.0; SMILES C[C@]12CC[C@@H]3c4ccc(O)cc4CC[C@H]3[C@@H]1CC(=O)C2=O; InChIKey ANPHVANSJXDRTP-BSXFFOKHSA-N; synonyms 3-Hydroxy-1,3,5(10)-estratriene-16,17-dione; KEGG C14441
MEP (cpd10141): formula C9H12NO5PS, charge 0, mass 277.0; SMILES COP(=S)(OC)Oc1ccc([N+](=O)[O-])c(C)c1; InChIKey ZNOLGFHPUIJIMJ-UHFFFAOYSA-N; synonyms Fenitrothion; O,O-Dimethyl O-(3-methyl-4-nitrophenyl) phosphorothioate; O,O-Dimethyl O-4-nitro-m-tolyl phosphorothioate; O,O-dimethyl O-4-nitro-m-tolyl phosphorothioate; fenitrothion; KEGG C14442; MetaCyc CPD-8975
o-Tolidine (cpd10142): formula C14H16N2, charge 0, mass 212.0; SMILES Cc1cc(-c2ccc(N)c(C)c2)ccc1N; InChIKey NUIURNJTPRWVAP-UHFFFAOYSA-N; synonyms 3,3'-Dimethyl-4,4'-diaminobiphenyl; 3,3'-Dimethylbenzidine; KEGG C14443
2-Aminoanthraquinone (cpd10143): formula C14H9NO2, charge 0, mass 223.0; SMILES Nc1ccc2c(c1)C(=O)c1ccccc1C2=O; InChIKey XOGPDSATLSAZEK-UHFFFAOYSA-N; KEGG C14444
Tris(2-chloroethyl)phosphate (cpd10144): formula C6H12Cl3O4P, charge 0, mass 284.0; SMILES O=P(OCCCl)(OCCCl)OCCCl; InChIKey HQUQLFOMPYWACS-UHFFFAOYSA-N; KEGG C14445
Tris(butoxyethyl)phosphate (cpd10145): formula C18H39O7P, charge 0, mass 398.0; SMILES CCCCOCCOP(=O)(OCCOCCCC)OCCOCCCC; InChIKey WTLBZVNBAKMVDP-UHFFFAOYSA-N; synonyms Tris(2-butoxyethyl) phosphate; KEGG C14446
2-Picoline (cpd10146): formula C6H7N, charge 0, mass 93.0; SMILES Cc1ccccn1; InChIKey BSKHPKMHTQYZBB-UHFFFAOYSA-N; synonyms 2-Methylpyridine; KEGG C14447
Epichlorohydrin (cpd10148): formula C3H5ClO, charge 0, mass 92.0; SMILES ClCC1CO1; InChIKey BRLQWZUYTZBJKN-UHFFFAOYSA-N; synonyms 1-Chloro-2,3-epoxypropane; 2-(chloromethyl)oxirane; 3-chloro-1,2-propylene oxide; epichlorhydrin; KEGG C14449; MetaCyc CPD-19052
4-Chlorotoluene (cpd10150): formula C7H7Cl, charge 0, mass 126.0; SMILES Cc1ccc(Cl)cc1; InChIKey NPDACUSDTOMAMK-UHFFFAOYSA-N; KEGG C14451; MetaCyc CPD-7697
Morpholine (cpd10151): formula C4H10NO, charge 1, mass 87.0; SMILES C1COCC[NH2+]1; InChIKey YNAVUWVOSKDBBP-UHFFFAOYSA-O; synonyms Tetrahydro-1,4-oxazine; tetrahydro-14-iso-xazine; KEGG C14452; MetaCyc MORPHOLINE
N-Ethylaniline (cpd10154): formula C8H11N, charge 0, mass 121.0; SMILES CCNc1ccccc1; InChIKey OJGMBLNIHDZDGS-UHFFFAOYSA-N; synonyms N-Ethylbenzenamine; KEGG C14455
Simetryn (cpd10156): formula C8H15N5S, charge 0, mass 213.0; SMILES CCNc1nc(NCC)nc(SC)n1; InChIKey MGLWZSOBALDPEK-UHFFFAOYSA-N; synonyms 2,4-Di(ethylamino)-6-methylthio-1,3,5-triazine; KEGG C14457
Dihydrogenistein (cpd10157): formula C15H12O5, charge 0, mass 272.0; SMILES O=C1c2c(O)cc(O)cc2OCC1c1ccc(O)cc1; InChIKey UQGVUYNHDKMLSE-UHFFFAOYSA-N; synonyms 4',5,7-Trihydroxyisoflavan-4-one; KEGG C14458; MetaCyc CPD-24414
2-Hydroxybenzo[a]pyrene (cpd10158): formula C20H12O, charge 0, mass 268.0; SMILES Oc1cc2ccc3cc4ccccc4c4ccc(c1)c2c34; InChIKey KAXJMEFTXJWMLE-UHFFFAOYSA-N; KEGG C14459
Fluoren-2-ol (cpd10159): formula C13H10O, charge 0, mass 182.0; SMILES Oc1ccc2c(c1)Cc1ccccc1-2; InChIKey ZDOIAPGLORMKTR-UHFFFAOYSA-N; synonyms 2-Hydroxyfluorene; KEGG C14460
3-Hydroxybenzo[a]pyrene (cpd10160): formula C20H12O, charge 0, mass 268.0; SMILES Oc1ccc2ccc3c4ccccc4cc4ccc1c2c43; InChIKey SPUUWWRWIAEPDB-UHFFFAOYSA-N; KEGG C14461
3,4-Dichlorophenol (cpd10161): formula C6H4Cl2O, charge 0, mass 162.0; SMILES Oc1ccc(Cl)c(Cl)c1; InChIKey WDNBURPWRNALGP-UHFFFAOYSA-N; KEGG C14462
4-n-Butylphenol (cpd10163): formula C10H14O, charge 0, mass 150.0; SMILES CCCCc1ccc(O)cc1; InChIKey CYYZDBDROVLTJU-UHFFFAOYSA-N; synonyms p-Hydroxybutylbenzene; KEGG C14464
4-n-Hexylphenol (cpd10164): formula C12H18O, charge 0, mass 178.0; SMILES CCCCCCc1ccc(O)cc1; InChIKey SZWBRVPZWJYIHI-UHFFFAOYSA-N; KEGG C14465
p-Amylphenol (cpd10165): formula C11H16O, charge 0, mass 164.0; SMILES CCCCCc1ccc(O)cc1; InChIKey ZNPSUQQXTRRSBM-UHFFFAOYSA-N; synonyms 4-n-Pentylphenol; KEGG C14466
cis-1,2-Diphenylcyclobutane (cpd10166): formula C16H16, charge 0, mass 208.0; SMILES c1ccc([C@H]2CC[C@H]2c2ccccc2)cc1; InChIKey AERGGMDNGDDGPI-IYBDPMFKSA-N; KEGG C14467
Diisopropyl phthalate (cpd10167): formula C14H18O4, charge 0, mass 250.0; SMILES CC(C)OC(=O)c1ccccc1C(=O)OC(C)C; InChIKey QWDBCIAVABMJPP-UHFFFAOYSA-N; KEGG C14468
Di-n-propylphthalate (cpd10168): formula C14H18O4, charge 0, mass 250.0; SMILES CCCOC(=O)c1ccccc1C(=O)OCCC; InChIKey MQHNKCZKNAJROC-UHFFFAOYSA-N; synonyms Dipropyl phthalate; KEGG C14469